Protein: Zic2 (zinc finger protein of the cerebellum 2)
Species: Mus musculus
Database: PhosphoSitePlus regulatory sites
Protein type: C2H2-type zinc finger protein; DNA-binding
UniProt: Q62520

Modified sites with a known effect (1):
- S200 phosphorylation: EQYRQVAsPRTDPYS | function: activity, induced; molecular association, regulation | process: transcription, altered | protein binding: DDX9 (induced) | PMID 18068128
